D-alanine---[D-alanyl-carrier protein] ligase
EC 6.2.1.54
Class: Ligases > Forming carbon-sulfur bonds > Acid-thiol ligases
Systematic name: D-alanine:[D-alanyl-carrier protein] ligase
Also called: dltA (gene name); Dcl

[Reaction]
* ATP + D-alanine + holo-[D-alanyl-carrier protein] = AMP + diphosphate + D-alanyl-[D-alanyl-carrier protein] (overall reaction)
* (1a) ATP + D-alanine = (D-alanyl)adenylate + diphosphate
* (1b) (D-alanyl)adenylate + holo-[D-alanyl-carrier protein] = AMP + D-alanyl-[D-alanyl-carrier protein]

[Substrates]
* ATP; D-alanine; holo-[D-alanyl-carrier protein]; (D-alanyl)adenylate

[Products]
* AMP; diphosphate; D-alanyl-[D-alanyl-carrier protein]; (D-alanyl)adenylate

[Comment]
* The enzyme is involved in the modification of wall teichoic acids, as well as type I and IV lipoteichoic acids, with D-alanine residues. It activates D-alanine using ATP to form a high-energy (D-alanyl)adenylate intermediate and subsequently transfers the alanyl moiety to the covalently-bound phosphopantheinyl cofactor of a D-alanyl-carrier protein (DltC).

[History]
* EC 6.2.1.54 created 2018

[References]
* Perego M et al. Incorporation of D-alanine into lipoteichoic acid and wall teichoic acid in Bacillus subtilis. Identification of genes and regulation. J Biol Chem 270:15598-606 (1995) PMID:7797557
* Yonus H et al. Crystal structure of DltA. Implications for the reaction mechanism of non-ribosomal peptide synthetase adenylation domains. J Biol Chem 283:32484-91 (2008) PMID:18784082
* Du L et al. Crystal structure and enantiomer selection by D-alanyl carrier protein ligase DltA from Bacillus cereus. Biochemistry 47:11473-80 (2008) PMID:18847223
* Osman KT et al. Crystal structure of Bacillus cereus D-alanyl carrier protein ligase (DltA) in complex with ATP. J Mol Biol 388:345-55 (2009) PMID:19324056
